SynGO synapse annotation of Arpc5l
Organism: Mus musculus
Type: Gene Ontology causal activity model
Rationale: Using VGLUT1 Venus Knock In Mice, synaptosomes were purified using sucrose sedimentation followed by FAC sorting (titled Fluorescence Activated Synaptosome Sorting (FASS) in the paper). Samples were then separated on SDS-PAGE gels and then analyzed by LC-MS/MS.. Experimental description: GENERATION OF VGLUT1VENUS KI MICE. The targeting vector was constructed on the basis of a 14 kb genomic clone of the VGLUT1 locus in pBluescript, which had been isolated from a λFIXII genomic library of the SV129 mouse strain (Stratagene). In the targeting vector, the STOP codon in the last coding exon (exon 12) of the VGLUT1 gene was replaced in-frame by a venus-loxP-neor-loxP cassette using recombineering techniques with engineered primers. The Venus cDNA was kindly provided by Dr. A. Miyawaki (RIKEN, Wako, Japan), and the recombineering toolbox was provided by Dr. N. Copeland (NCI, Frederick, MD). The venus-loxP-neor-loxP cassette was inserted between a 6.7 kb genomic sequence in 5' position and a 7.9 kb genomic sequence in 3' position (Fig. 1C). Mice carrying the mutated VGLUT1VenusNeo gene (VGLUT1vn/+) were generated by homologous recombination in embryonic stem cells (SV129/ola) as described previously (Thomas and Capecchi, 1987; Augustin et al., 1999) and identified by Southern blotting or PCR (Fig. 1D,E). To eliminate deleterious effects of the neomycin resistance gene, we crossed heterozygous VGLUT1vn/+ mice with EIIa-cre mice that express Cre recombinase in early embryonic stages (Lakso et al., 1996). Successfully recombined VGLUT1Venus alleles (v/+) in offspring from these interbreedings were genotyped by PCR (Fig. 1D). Except for initial comparative analyses of VGLUT1VenusNeo and VGLUT1Venus mice (Fig. 1), Cre recombined VGLUT1Venus mice were used for all experiments. All experiments were performed with littermates derived from crossing heterozygous VGLUT1v/+ or homozygous VGLUT1v/v mice (F2 SV129/ola × C57BL/6 genetic background). All live imaging experiments were performed on VGLUT1v/v mice. The probe used for embryonic stem (ES) cell screening by Southern blot was amplified from the VGLUT1 locus. It is located on the mouse chromosome 7 contig NT_039424.7 at position 6081938-6082223. The following oligonucleotides were used for genotyping PCRs: 9420, CTGGCTGGCAGTGACGAAAG; 9421, CGCTCAGGCTAGAGGTGTATGGA; 9423, CTTCAAGATCCGCCACAACATCG; 4174, CGCATCGCCTTCTATCGCCTTCTT. Oligonucleotides 9420 and 9421 were used to amplify the WT VGLUT1 allele, oligonucleotides 9421 and 9423 were used to amplify the VGLUT1v allele, and oligonucleotides 9421 and 4174 were used to amplify the VGLUT1vn allele. (Herzog et. al. In vivo imaging of intersynaptic vesicle exchange using VGLUT1 Venus knock-in mice. J Neurosci 2011 Oct 26: 31(43): 15544-59. PMID: 22031900)

Annotated activities:
1. activity of Arpc5l [cell fractionation, mass spectrometry: PMID 24413018]
   occurs in: synapse (part of glutamatergic synapse (part of forebrain)) [PMID 24413018]

Gene products: Arpc5l